Membrane Trafficking (part 2 of 3)
KEGG BRITE hierarchy ko04131

Endocytosis:
    K10138 IGFBP3; insulin-like growth factor-binding protein 3
    K23576 IGFBP4; insulin-like growth factor-binding protein 4
    K23577 IGFBP5; insulin-like growth factor-binding protein 5
    K23579 IGFBP6; insulin-like growth factor-binding protein 6
    K23580 IGFBP7; insulin-like growth factor-binding protein 7
    K06827 CTGF, CCN2, IGFBP8; connective tissue growth factor (insulin-like growth factor-binding protein 8)
    K23571 NOV, CCN3, IGFBP9; insulin-like growth factor-binding protein 9
    K06829 CYR61, CCN1, IGFBP10; insulin-like growth factor-binding protein 10
    K24197 IGFBPL1; insulin-like growth factor-binding protein-like 1
    K22471 CCN4, WISP1; CCN family member 4
    K23089 CCN5, WISP2; CCN family member 5
    K23090 CCN6, WISP3; CCN family member 6
  Others
    K20733 MSLN; mesothelin
    K25442 NCOA7; nuclear receptor coactivator 7
    K27083 SORC3; VPS10 domain-containing receptor SorCS3
    K27816 FIBCD1; fibrinogen C domain-containing protein 1
    K28916 AGTRAP; type-1 angiotensin II receptor-associated protein
    K28019 WDP; protein windpipe

Endosome - Lysosome transport:
Rab GTPases and associated proteins
  Rab GTPases
    K07887 RAB5A; Ras-related protein Rab-5A
    K07888 RAB5B; Ras-related protein Rab-5B
    K07889 RAB5C; Ras-related protein Rab-5C
    K07897 RAB7A, YPT7; Ras-related protein Rab-7A [EC:3.6.5.2]
    K07898 RAB7B; Ras-related protein Rab-7B
    K07907 RAB12; Ras-related protein Rab-12
    K07890 RAB21; Ras-related protein Rab-21
  FTS/Hook/FHIP (FHF) complex
    K26419 AKTIP, FTS; AKT-interacting protein
    K16612 HOOK1; protein HOOK1
    K16611 HOOK2; protein HOOK2
    K16536 HOOK3; protein HOOK3
    K26420 FHIP1, FAM160A; FHF complex subunit HOOK interacting protein 1
    K26421 FHIP2, FAM160B; FHF complex subunit HOOK interacting protein 2
  FERRY complex
    K17544 TBCK; TBC domain-containing protein kinase-like protein
    K17562 PPP1R21, CCDC128, KLRAQ1; protein phosphatase 1 regulatory subunit 21
    K28020 FERRY3; Ferry endosomal RAB5 effector complex subunit 3
    K28021 CRYZL1, FERRY4; quinone oxidoreductase-like protein 1
    K28022 GATD1, FERRY5; glutamine amidotransferase-like class 1 domain-containing protein 1
  Rab associated proteins
    K13883 RILP; Rab-interacting lysosomal protein
    K20173 RILPL1; RILP-like protein 1
    K11982 RNF115_126; E3 ubiquitin-protein ligase RNF115/126 [EC:2.3.2.27]
    K00914 PIK3C3, VPS34; phosphatidylinositol 3-kinase [EC:2.7.1.137]
    K02731 PSMA7; 20S proteasome subunit alpha 4 [EC:3.4.25.1]
    K20162 DENND3; DENN domain-containing protein 3
    K20165 TBC1D2; TBC1 domain family member 2A
    K18469 TBC1D5; TBC1 domain family member 5
    K20168 TBC1D15; TBC1 domain family member 15
    K20174 OSBPL1_2, ORP1_2; oxysterol-binding protein-related protein 1/2
    K20175 ANKRD27; ankyrin repeat domain-containing protein 27
    K23460 CHM, CHML; Rab proteins geranylgeranyltransferase component A
    K14050 RABGGTA; geranylgeranyl transferase type-2 subunit alpha [EC:2.5.1.60]
    K05956 RABGGTB; geranylgeranyl transferase type-2 subunit beta [EC:2.5.1.60]
    K20176 SGSM3, MAP; small G protein signaling modulator 3
    K21954 FYCO1; FYVE and coiled-coil domain-containing protein 1
    K15620 GOLPH3, GPP34; Golgi phosphoprotein 3
    K26227 ALS2CL; ALS2 C-terminal-like protein
    K26496 RAB5IF; GEL complex subunit OPTI
    K26676 NSG1; neuronal vesicle trafficking-associated protein 1
    K26677 NSG2; neuronal vesicle trafficking-associated protein 2
    K15493 CALY; neuron-specific vesicular protein calcyon
    K07856 RHOB; Ras homolog gene family, member B
    K28414 DENND10; DENN domain-containing protein 10
    K20284 RABGAP1, GAPCENA; Rab GTPase-activating protein 1
Arf GTPases and associated proteins
  Arf GTPases
    K07955 ARL8; ADP-ribosylation factor-like protein 8
  BLOC-one-related complex (BORC)
    K20185 BLOC1S1; biogenesis of lysosome-related organelles complex 1 subunit 1
    K16750 BLOC1S2; biogenesis of lysosome-related organelles complex 1 subunit 2
    K20002 SNAPIN, BLOC1S7; SNARE-associated protein Snapin
    K20818 KXD1, BORCS4; KxDL motif-containing protein 1
    K20819 BORCS5, LOH12CR1; BLOC-1 related complex subunit 5
    K20820 BORCS6; BLOC-1 related complex subunit 6
    K20821 BORCS7; BLOC-1 related complex subunit 7
    K20822 MEF2BNB, BORCS8; BLOC-1 related complex subunit 8
  N-acetyl transferase complex C (NatC)
    K00670 NAA30, MAK3; N-alpha-acetyltransferase 30 [EC:2.3.1.256]
    K20823 NAA35, MAK10; N-alpha-acetyltransferase 35, NatC auxiliary subunit
    K20824 NAA38; N-alpha-acetyltransferase 38, NatC auxiliary subunit
  Other Arf associated proteins
    K15348 PLEKHM2, SKIP; pleckstrin homology domain-containing family M member 2
    K24776 RUFY3; RUN and FYVE domain-containing protein 3
    K28542 RUFY4; RUN and FYVE domain-containing protein 4
Endosomal sorting complexes required for transport (ESCRT)
  ESCRT-0 complex
    K12182 HGS, HRS, VPS27; hepatocyte growth factor-regulated tyrosine kinase substrate
    K04705 STAM; signal transducing adaptor molecule
  ESCRT-I complex
    K12183 TSG101, STP22, VPS23; ESCRT-I complex subunit TSG101
    K12184 VPS28; ESCRT-I complex subunit VPS28
    K12185 VPS37; ESCRT-I complex subunit VPS37
    K12186 FAM125; ESCRT-I complex subunit MVB12
    K12187 MVB12; ESCRT-I complex subunit MVB12
    K24629 UBAP1; ubiquitin-associated protein 1
  ESCRT-II complex
    K12188 SNF8, EAP30; ESCRT-II complex subunit VPS22
    K12189 VPS25, EAP20; ESCRT-II complex subunit VPS25
    K12190 VPS36, EAP45; ESCRT-II complex subunit VPS36
  ESCRT-III complex
    K12197 CHMP1, VPS46, DID2; charged multivesicular body protein 1
    K12191 CHMP2A; charged multivesicular body protein 2A
    K12192 CHMP2B; charged multivesicular body protein 2B
    K12193 VPS24, CHMP3; charged multivesicular body protein 3
    K12194 CHMP4A_B, SNF7, VPS32A_B; charged multivesicular body protein 4A/B
    K24782 CHMP4C, SNF7, VPS32C; charged multivesicular body protein 4C
    K12198 CHMP5, VPS60; charged multivesicular body protein 5
    K12195 CHMP6, VPS20; charged multivesicular body protein 6
    K15053 CHMP7; charged multivesicular body protein 7
    K12196 VPS4; vacuolar protein-sorting-associated protein 4
  ESCRT associated proteins
    K12199 VTA1, LIP5; vacuolar protein sorting-associated protein VTA1
    K12200 PDCD6IP, ALIX, RIM20; programmed cell death 6-interacting protein
    K26228 ARRDC1; arrestin domain-containing protein 1
    K26229 ARRDC2_3; arrestin domain-containing protein 2/3
    K26230 ARRDC4; arrestin domain-containing protein 4
    K26401 TOM1, TOM1L1_2; target of Myb membrane trafficking protein 1 and related proteins
    K28543 UBAP1L; ubiquitin-associated protein 1-like
    K29039 CDIP1; cell death-inducing p53-target protein 1
Tethering complex
  CORVET complex
    K20177 VPS3, TGFBRAP1; vacuolar protein sorting-associated protein 3
    K20178 VPS8; vacuolar protein sorting-associated protein 8
    K20179 VPS11, PEP5; vacuolar protein sorting-associated protein 11
    K20180 VPS16; vacuolar protein sorting-associated protein 16
    K20181 VPS18, PEP3; vacuolar protein sorting-associated protein 18
    K20182 VPS33A; vacuolar protein sorting-associated protein 33A
  Hops complex
    K20179 VPS11, PEP5; vacuolar protein sorting-associated protein 11
    K20180 VPS16; vacuolar protein sorting-associated protein 16
    K20181 VPS18, PEP3; vacuolar protein sorting-associated protein 18
    K20182 VPS33A; vacuolar protein sorting-associated protein 33A
    K20183 VPS39, VAM6; Vam6/Vps39-like protein vacuolar protein sorting-associated protein 39
    K20184 VPS41; vacuolar protein sorting-associated protein 41
Acidification regulators
  Rabconnectin-3 complex
    K24155 DMXL, DMX, RAV1; rabconnectin-3a
    K24738 WDR7; rabconnectin-3b
  RAVE complex
    K24155 DMXL, DMX, RAV1; rabconnectin-3a
    K25485 RAV2; regulator of V-ATPase in vacuolar membrane protein 2
    K03094 SKP1, CBF3D; S-phase kinase-associated protein 1
Others
  AP-3 complex
    K12396 AP3D; AP-3 complex subunit delta
    K12397 AP3B; AP-3 complex subunit beta
    K12398 AP3M; AP-3 complex subunit mu
    K12399 AP3S; AP-3 complex subunit sigma
  BLOC-1 complex
    K20185 BLOC1S1; biogenesis of lysosome-related organelles complex 1 subunit 1
    K16750 BLOC1S2; biogenesis of lysosome-related organelles complex 1 subunit 2
    K20186 BLOC1S3; biogenesis of lysosome-related organelles complex 1 subunit 3
    K08366 BLOC1S4, CNO; biogenesis of lysosome-related organelles complex 1 subunit 4
    K20187 BLOC1S5; biogenesis of lysosome-related organelles complex 1 subunit 5
    K20188 BLOC1S6; biogenesis of lysosome-related organelles complex 1 subunit 6
    K20002 SNAPIN, BLOC1S7; SNARE-associated protein Snapin
    K20189 DTNBP1, BLOC1S8; dysbindin
  BLOC-1 complex (yeast)
    K22238 BLI1; biogenesis of lysosome-related organelles complex 1 subunit BLI1
    K22239 BLS1; biogenesis of lysosome-related organelles complex 1 subunit BLS1
    K22240 CNL1; biogenesis of lysosome-related organelles complex 1 subunit CNL1
    K22241 SNN1; biogenesis of lysosome-related organelles complex 1 subunit SNN1
    K22242 VAB2; biogenesis of lysosome-related organelles complex 1 subunit VAB2
    K22243 KXD1; biogenesis of lysosome-related organelles complex 1 subunit KXD1
  BLOC-2 complex
    K20190 HPS3; Hermansky-Pudlak syndrome 3 protein
    K20191 HPS5; Hermansky-Pudlak syndrome 5 protein
    K20192 HPS6; Hermansky-Pudlak syndrome 6 protein
  BLOC-3 complex
    K20193 HPS1; Hermansky-Pudlak syndrome 1 protein
    K20194 HPS4; Hermansky-Pudlak syndrome 4 protein
  Ferlins
    K18261 DYSF; dysferlin
    K22125 MYOF; myoferlin
  Lysosomal membrane proteins
    K28023 MFSD1; MFS transporter, Pht family, lysosomal dipeptide transporter
    K28024 GLMP; glycosylated lysosomal membrane protein
    K05656 ABCB9, TAPL; ATP-binding cassette, subfamily B (MDR/TAP), member 9
    K06528 LAMP1_2, CD107; lysosomal-associated membrane protein 1/2
    K06562 LAMP3, CD208; lysosomal-associated membrane protein 3
    K06501 CD68, LAMP4; CD68 antigen
    K28774 LAMP5; lysosome-associated membrane glycoprotein 5
    K13783 SLC37A1_2; MFS transporter, OPA family, solute carrier family 37 (glycerol-3-phosphate transporter), member 1/2
    K28025 ATRAID; all-trans retinoic acid-induced differentiation factor
    K05016 CLCN7; chloride channel 7
    K23863 OSTM1; osteopetrosis-associated transmembrane protein 1 (chloride channel 7 beta subunit)
    K05678 ABCD4, PXMP1L; ATP-binding cassette, subfamily D (ALD), member 4 [EC:7.6.2.8]
    K14617 LMBRD1; LMBR1 domain-containing protein 1
    K13526 ATP13A2; cation-transporting P-type ATPase 13A2 [EC:7.2.2.-]
    K28775 TASL; TLR adapter interacting with SLC15A4 on the lysosome
  Others
    K20195 MON1; vacuolar fusion protein MON1
    K27045 CCZ1; vacuolar fusion protein CCZ1, animal type
    K21156 CCZ1; vacuolar fusion protein CCZ1, fungi type
    K24763 RMC1; regulator of MON1-CCZ1 complex
    K11839 USP8, UBP5; ubiquitin carboxyl-terminal hydrolase 8 [EC:3.4.19.12]
    K11866 STAMBP, AMSH; STAM-binding protein [EC:3.4.19.12]
    K26237 TMEM9B; transmembrane protein 9B
    K25048 TMEM106B; transmembrane protein 106B
    K20656 TMEM189; plasmanylethanolamine desaturase [EC:1.14.19.77]
    K21955 DRAM1; DNA damage-regulated autophagy modulator protein 1
    K21956 DRAM2; DNA damage-regulated autophagy modulator protein 2
    K22937 LYST, CHS1; lysosomal-trafficking regulator
    K23286 NEBL1_2; neurobeachin-like protein 1/2
    K23281 VPS33B; vacuolar protein sorting-associated protein 33B
    K23287 VIPAS39, VPS16B; VPS33B-interacting protein in polarity and apical restriction
    K23343 CCDC22; coiled-coil domain-containing protein 22
    K23879 GRN; progranulin
    K23949 SAMD9, SAMD9L; sterile alpha motif domain-contaning protein 9
    K24176 SERINC2; serine incorporator 2
    K24181 LRBA; lipopolysaccharide-responsive and beige-like anchor protein
    K24260 WDR11; WD repeat-containing protein 11
    K24760 WDR91; WD repeat-containing protein 91
    K24780 ZFYVE28, LST2; lateral signaling target protein 2
    K26111 SIDT1; SID1 transmembrane family member 1
    K27083 SORC3; VPS10 domain-containing receptor SorCS3
    K28049 CLVS; clavesin
    K28056 RHPN2; rhophilin-2
    K28212 LEPROT, VPS55; OB-RGRP/VPS55 family protein
    K29023 VPS68; vacuolar protein sorting-associated protein 68
    K23481 VPS1; vacuolar protein sorting-associated protein 1
    K24781 BPH1; beige protein homolog 1
    K28440 VAC7; vacuolar segregation protein 7
    K28441 TAG1; protein TAG1
    K28544 SSH4, EAR1; SSH4 family protein
    K28545 RCR; protein RCR

Protein recycling:
Rab GTPases and associated proteins
  Rab GTPases
    K07879 RAB4A, RAB4; Ras-related protein Rab-4A
    K07880 RAB4B; Ras-related protein Rab-4B
    K07903 RAB10; Ras-related protein Rab-10
    K07904 RAB11A; Ras-related protein Rab-11A
    K07905 RAB11B; Ras-related protein Rab-11B
    K06109 RAB13; Ras-related protein Rab-13
    K07881 RAB14; Ras-related protein Rab-14
    K07908 RAB15; Ras-related protein Rab-15
    K07909 RAB17; Ras-related protein Rab-17
    K07891 RAB22; Ras-related protein Rab-22
    K06234 RAB23; Ras-related protein Rab-23
    K07906 RAB25; Ras-related protein Rab-25
    K07876 RAB35, RAB1C; Ras-related protein Rab-35
  Rab4 associated proteins
    K12480 RABEP1; Rab GTPase-binding effector protein 1
    K12481 RBSN, ZFYVE20; rabenosyn-5
    K12482 RUFY1_2, RABIP4; RUN and FYVE domain-containing protein 1/2
    K13738 CD2AP; CD2-associated protein
    K16526 AKAP10; A-kinase anchor protein 10
    K17919 SNX4; sorting nexin-4
    K10416 DYNC1LI, DNCLI; dynein cytoplasmic 1 light intermediate chain
    K24183 NBEA; neurobeachin
    K24185 KIF21; kinesin family member 21
    K24797 TBC1D16; TBC1 domain family member 16
    K27567 GRIPAP1; GRIP1-associated protein 1
  Rab11 associated proteins
    K12484 RAB11FIP1_2_5; Rab11 family-interacting protein 1/2/5
    K12485 RAB11FIP3_4; Rab11 family-interacting protein 3/4
    K20241 WDR44, RAB11BP; WD repeat-containing protein 44
    K14004 SEC13; protein transport protein SEC13
    K19985 EXOC6, SEC15; exocyst complex component 6
    K20242 EVI5; ecotropic viral integration site 5 protein
    K24795 TBC1D12; TBC1 domain family member 12
    K20167 TBC1D14; TBC1 domain family member 14
    K15620 GOLPH3, GPP34; Golgi phosphoprotein 3
    K23539 UNC119; protein unc-119
    K24313 SH3TC; SH3 domain and tetratricopeptide repeat-containing protein
    K23739 SH3BP5; SH3-domain binding protein 5
    K26154 RELCH; RAB11-binding protein RELCH
  Other Rab GTPase associated proteins
    K12478 EEA1; early endosome antigen 1
    K12483 EHD1; EH domain-containing protein 1
    K12476 EHD3; EH domain-containing protein 3
    K12477 EHD4; EH domain-containing protein 4
    K01099 INPP5B_F; inositol polyphosphate 5-phosphatase INPP5B/F [EC:3.1.3.36]
    K13758 PDE6D; retinal rod rhodopsin-sensitive cGMP 3',5'-cyclic phosphodiesterase subunit delta
    K20243 REP15; Rab15 effector protein
    K19947 MICAL; F-actin monooxygenase [EC:1.14.13.225]
    K19948 MICALL1; MICAL-like protein 1
    K21068 MICALL2, JRAB; MICAL-like protein 2
    K25572 EHBP1; EH domain-binding protein 1
    K25573 EHBP1L1; EH domain-binding protein 1-like protein 1
    K19946 OPTN, FIP2; optineurin
    K18341 TBC1D1; TBC1 domain family member 1
    K20166 TBC1D2B; TBC1 domain family member 2B
    K17902 TBC1D4, AS160; TBC1 domain family member 4
    K20396 TBC1D7; TBC1 domain family member 7
    K24796 TBC1D13; TBC1 domain family member 13
    K20131 RABGEF1; Rab5 GDP/GTP exchange factor
    K04482 RAD51; DNA repair protein RAD51
    K23551 FSCN1; fascin 1
    K12489 ACAP; Arf-GAP with coiled-coil, ANK repeat and PH domain-containing protein
    K20160 DENND1; DENN domain-containing protein 1
    K20163 DENND4; DENN domain-containing protein 4
    K28416 DENND6; DENN domain-containing protein 6
    K22126 FER1L5; fer-1-like protein 5
    K22127 FER1L6; fer-1-like protein 6
    K20284 RABGAP1, GAPCENA; Rab GTPase-activating protein 1
Others
  Glutamate receptor-interacting proteins (GRIPs)
    K20251 GRIP; glutamate receptor-interacting protein
  GRIP associated proteins
    K20030 ZDHHC5_8; palmitoyltransferase ZDHHC5/8 [EC:2.3.1.225]
  EARP complex
    K20296 ANG2, VPS51; vacuolar protein sorting-associated protein 51
    K20298 VPS52; vacuolar protein sorting-associated protein 52
    K20299 VPS53; vacuolar protein sorting-associated protein 53
    K23288 VPS50; syndetin
  WASH complex
    K18461 WASHC1, WASH1; WASH complex subunit 1
    K18462 WASHC2, FAM21; WASH complex subunit 2
    K18463 WASHC3, CCDC53; WASH complex subunit 3
    K18465 WASHC4, MRT43, SWIP; WASH complex subunit 4
    K18464 WASHC5, RTSC, SPG8; WASH complex subunit 5
    K10364 CAPZA; F-actin-capping protein subunit alpha
    K10365 CAPZB; F-actin-capping protein subunit beta
  Retriever complex
    K25730 VPS26C; vacuolar protein sorting-associated protein 26C
    K18467 VPS29; vacuolar protein sorting-associated protein 29
    K25731 VPS35L; VPS35 endosomal protein-sorting factor-like
  CCC complex
    K22557 COMMD1, MURR1; COMM domain containing 1
    K22558 COMMD2; COMM domain containing 2
    K22559 COMMD3, BUP; COMM domain containing 3
    K22560 COMMD4; COMM domain containing 4
    K22561 COMMD5, HCARG; COMM domain containing 5
    K22562 COMMD6; COMM domain containing 6
    K22563 COMMD7; COMM domain containing 7
    K22564 COMMD8; COMM domain containing 8
    K22565 COMMD9; COMM domain containing 9
    K22566 COMMD10; COMM domain containing 10
    K23343 CCDC22; coiled-coil domain-containing protein 22
    K28962 CCDC93; coiled-coil domain-containing protein 93
  Others
    K23289 EIPR1, TSSC1; EARP and GARP complex-interacting protein 1
    K17924 SNX10_11; sorting nexin-10/11
    K17936 SNX27; sorting nexin-27
    K22938 SDCCAG3, ENTR1; serologically defined colon cancer antigen 3
    K21440 ANKRD50; ankyrin repeat domain-containing protein 50
    K23791 PHETA; sesquipedalian
    K23950 MAGEL2; MAGE-like protein 2
    K24964 BLTP1, CSF1; Bridge-like lipid transfer protein family member 1
    K28442 TMEM170A; transmembrane protein 170A
    K25112 TMX2; thioredoxin-related transmembrane protein 2
    K26497 TMEM230; transmembrane protein 230
    K27081 SORC1; VPS10 domain-containing receptor SorCS1
    K27082 SORC2; VPS10 domain-containing receptor SorCS2
    K29189 GOLM2, CASC4; Golgi membrane protein 2

Endosome - Golgi transport:
Rab GTPases and associated proteins
  Rab GTPases
    K07893 RAB6; Ras-related protein Rab-6 [EC:3.6.5.2]
    K07897 RAB7A, YPT7; Ras-related protein Rab-7A [EC:3.6.5.2]
    K07898 RAB7B; Ras-related protein Rab-7B
    K07899 RAB9A, RAB9; Ras-related protein Rab-9A
    K07900 RAB9B; Ras-related protein Rab-9B
  Retromer subcomplex
    K18468 VPS35; vacuolar protein sorting-associated protein 35
    K18467 VPS29; vacuolar protein sorting-associated protein 29
    K18466 VPS26A_B, PEP8; vacuolar protein sorting-associated protein 26A/B
  Rab associated proteins
    K18739 BICD; protein bicaudal D
    K20161 DENND2; DENN domain-containing protein 2
    K20164 DENND5; DENN domain-containing protein 5
    K16072 ERC1, CAST2, ELKS; ELKS/RAB6-interacting/CAST family member 1
    K19878 ERC2, CAST; ELKS/RAB6-interacting/CAST family member 2
    K20281 GCC1; GRIP and coiled-coil domain-containing protein 1
    K20282 GCC2; GRIP and coiled-coil domain-containing protein 2
    K16731 GOLGA1; Golgin subfamily A member 1
    K20283 GOLGA4; Golgin subfamily A member 4
    K15620 GOLPH3, GPP34; Golgi phosphoprotein 3
    K19748 GORAB, SCYL1BP1; RAB6-interacting Golgin
    K10402 KIF20; kinesin family member 20
    K17387 KIF23; kinesin family member 23
    K19951 TBC1D8_9; TBC1 domain family member 8/9
    K22555 TBC1D23; TBC1 domain family member 23
    K20284 RABGAP1, GAPCENA; Rab GTPase-activating protein 1
    K20285 RABEPK; Rab9 effector protein with kelch motifs
    K20286 TMF1; TATA element modulatory factor
    K20287 PLIN3; perilipin-3
    K10419 DYNLRB, DNCL2; dynein light chain roadblock-type
    K04648 DCTN1; dynactin 1
    K01099 INPP5B_F; inositol polyphosphate 5-phosphatase INPP5B/F [EC:3.1.3.36]
    K21847 SGSM1, RUTBC2; small G protein signaling modulator 1
    K19525 VPS13A_C; vacuolar protein sorting-associated protein 13A/C
    K19526 VPS13B; vacuolar protein sorting-associated protein 13B
    K19527 VPS13D; vacuolar protein sorting-associated protein 13D
    K28453 BLTP3A, SHIP164B, UHRF1BP1; bridge-like lipid transfer protein family member 3A
    K28454 BLTP3B, SHIP164A, UHRF1BP1L; bridge-like lipid transfer protein family member 3B
Arf GTPases and associated proteins
  Arf GTPases
    K07937 ARF1_2; ADP-ribosylation factor 1/2
    K07938 ARF3; ADP-ribosylation factor 3
    K07939 ARF4; ADP-ribosylation factor 4
    K07940 ARF5; ADP-ribosylation factor 5
    K07942 ARL1; ADP-ribosylation factor-like protein 1
    K07952 ARFRP1; ADP-ribosylation factor related protein 1
  Arf GTPase associated proteins
    K12492 ARFGAP1; ADP-ribosylation factor GTPase-activating protein 1
    K12493 ARFGAP2_3; ADP-ribosylation factor GTPase-activating protein 2/3
    K12491 AGAP; Arf-GAP with GTPase, ANK repeat and PH domain-containing protein 1/3/4/5/6/9/11
    K17848 AGAP2; Arf-GAP with GTPase, ANK repeat and PH domain-containing protein 2
    K18439 ARAP1; Arf-GAP with Rho-GAP domain, ANK repeat and PH domain-containing protein 1
    K18440 ARAP2; Arf-GAP with Rho-GAP domain, ANK repeat and PH domain-containing protein 2
    K12486 SMAP; stromal membrane-associated protein
    K05737 GIT1; G protein-coupled receptor kinase interactor 1
    K12487 GIT2; G protein-coupled receptor kinase interactor 2
    K12488 ASAP; Arf-GAP with SH3 domain, ANK repeat and PH domain-containing protein
    K18442 ARFGEF, BIG; brefeldin A-inhibited guanine nucleotide-exchange protein
    K18443 GBF1; Golgi-specific brefeldin A-resistance guanine nucleotide exchange factor 1
    K18441 CYTH; cytohesin
Tethering complex
  Conserved oligomeric Golgi (COG) complex
    K20288 COG1; conserved oligomeric Golgi complex subunit 1
    K20289 COG2; conserved oligomeric Golgi complex subunit 2
    K20290 COG3, SEC34; conserved oligomeric Golgi complex subunit 3
    K20291 COG4, COD1; conserved oligomeric Golgi complex subunit 4
    K20292 COG5; conserved oligomeric Golgi complex subunit 5
    K20293 COG6, COD2; conserved oligomeric Golgi complex subunit 6
    K20294 COG7; conserved oligomeric Golgi complex subunit 7
    K20295 COG8; conserved oligomeric Golgi complex subunit 8
  GARP complex
    K20296 ANG2, VPS51; vacuolar protein sorting-associated protein 51
    K20297 VPS51; vacuolar protein sorting-associated protein 51
    K20298 VPS52; vacuolar protein sorting-associated protein 52
    K20299 VPS53; vacuolar protein sorting-associated protein 53
    K17600 VPS54; vacuolar protein sorting-associated protein 54
  TRAPP complex II
    K20300 TRAPPC1, BET5; trafficking protein particle complex subunit 1
    K20301 TRAPPC2, TRS20; trafficking protein particle complex subunit 2
    K20302 TRAPPC3, BET3; trafficking protein particle complex subunit 3
    K20303 TRAPPC4, TRS23; trafficking protein particle complex subunit 4
    K20280 TRAPPC5, TRS31; trafficking protein particle complex subunit 5
    K20304 TRAPPC6, TRS33; trafficking protein particle complex subunit 6
    K20305 TRAPPC8, TRS85; trafficking protein particle complex subunit 8
    K20306 TRAPPC9, TRS120; trafficking protein particle complex subunit 9
    K20307 TRAPPC10, TRS130; trafficking protein particle complex subunit 10
    K20308 TRAPPC11; trafficking protein particle complex subunit 11
    K20309 TRAPPC12; trafficking protein particle complex subunit 12
    K20310 TRAPPC13; trafficking protein particle complex subunit 13
    K20311 TRS65; trafficking protein particle complex II-specific subunit 65
    K20312 TCA17; TRAPP-associated protein TCA17
Others
  AP-1 complex
    K12391 AP1G1; AP-1 complex subunit gamma-1
    K12392 AP1B1; AP-1 complex subunit beta-1
    K12393 AP1M; AP-1 complex subunit mu
    K12394 AP1S1_2; AP-1 complex subunit sigma 1/2
    K12395 AP1S3; AP-1 complex subunit sigma-3
    K28417 AP1AR; AP-1 complex-associated regulatory protein
  AP-3 complex
    K12396 AP3D; AP-3 complex subunit delta
    K12397 AP3B; AP-3 complex subunit beta
    K12398 AP3M; AP-3 complex subunit mu
    K12399 AP3S; AP-3 complex subunit sigma
  AP-4 complex
    K12400 AP4E1; AP-4 complex subunit epsilon-1
    K12401 AP4B1; AP-4 complex subunit beta-1
    K12402 AP4M1; AP-4 complex subunit mu-1
    K12403 AP4S1; AP-4 complex subunit sigma-1
    K27312 TEPSIN; AP-4 complex accessory subunit Tepsin
  GGA
    K12404 GGA; ADP-ribosylation factor-binding protein GGA
  Aftiphilin/p200/gamma-synergin complex
    K25218 AFTPH; aftiphilin
    K24814 HEATR5, LAA1; HEAT repeat-containing protein 5
    K25219 SYNRG; synergin gamma
  Others
    K01115 PLD1_2; phospholipase D1/2 [EC:3.1.4.4]
    K00888 PI4KA; phosphatidylinositol 4-kinase A [EC:2.7.1.67]
    K00889 PIP5K; 1-phosphatidylinositol-4-phosphate 5-kinase [EC:2.7.1.68]
    K00921 PIKFYVE, FAB1; 1-phosphatidylinositol-3-phosphate 5-kinase [EC:2.7.1.150]
    K20313 PLEKHA3, FAPP1; pleckstrin homology domain-containing family A member 3
    K08051 PLEKHA8, FAPP2; pleckstrin homology domain containing family A member 8
    K20314 ARFIP; arfaptin
    K20315 ARHGAP21_23; Rho GTPase-activating protein 21/23
    K01349 FURIN, PCSK3; furin [EC:3.4.21.75]
    K20316 SCOC; short coiled-coil protein
    K20317 SPAG9, JIP4; c-Jun-amino-terminal kinase-interacting protein 4
    K20318 SYS1; protein SYS1
    K10362 MYO18; myosin XVIII
    K23290 PACS1; phosphofurin acidic cluster sorting protein 1
    K23540 GOLIM4; Golgi integral membrane protein 4
    K28026 TMEM87; transmembrane protein 87
    K23541 TMEM165, GDT1; Ca2+/H+ antiporter, TMEM165/GDT1 family
    K23542 TMEM199; TMEM199 family protein
    K23543 CCDC115; coiled-coil domain-containing protein 115
    K23544 SERINC1; serine incorporator 1
    K25661 SERINC3; serine incorporator 3
    K17918 SNX3_12; sorting nexin-3/12
    K17922 SNX8, MVP1; sorting nexin-8
    K26678 MON2; protein MON2
    K26679 ATP9A; phospholipid-transporting ATPase IIA [EC:7.6.2.1]
    K26680 DOP1, DOPEY; protein dopey
    K27258 WLS; protein wntless
    K28435 TMEM181; transmembrane protein 181
    K24181 LRBA; lipopolysaccharide-responsive and beige-like anchor protein
    K24404 KIAA0319L; dyslexia-associated protein KIAA0319-like protein
    K24498 SORL1; sortilin-related receptor
    K27083 SORC3; VPS10 domain-containing receptor SorCS3
    K24721 CLINT1, EPN4; clathrin interactor 1
    K15493 CALY; neuron-specific vesicular protein calcyon
    K26747 LYSET, TMEM251; lysosomal enzyme trafficking factor
    K27870 TGOLN; trans-Golgi network integral membrane protein
    K27894 HID1; protein HID1
    K28326 FAM177; protein FAM177
    K29188 GOLM1; Golgi membrane protein 1
    K29189 GOLM2, CASC4; Golgi membrane protein 2
    K26750 TVP15; Golgi apparatus membrane protein TVP15
    K26751 TVP18; Golgi apparatus membrane protein TVP18
    K26752 TVP23; Golgi apparatus membrane protein TVP23
    K26753 TVP38; Golgi apparatus membrane protein TVP38
    K23481 VPS1; vacuolar protein sorting-associated protein 1
    K28985 PEP1, VPS10, VTH; vacuolar protein sorting/targeting protein 10
    K28986 VPS17; vacuolar protein sorting-associated protein 17

Endoplasmic reticulum (ER) - Golgi transport:
Forward pathways
  Coat protein complex II (COP-II)
    K07953 SAR1; GTP-binding protein SAR1 [EC:3.6.5.-]
    K14004 SEC13; protein transport protein SEC13
    K14005 SEC31; protein transport protein SEC31
    K14006 SEC23; protein transport protein SEC23
    K14007 SEC24; protein transport protein SEC24
    K14003 PREB, SEC12; prolactin regulatory element-binding protein
    K20353 SEC16; COPII coat assembly protein SEC16
  TRAPP complex I
    K20300 TRAPPC1, BET5; trafficking protein particle complex subunit 1
    K20301 TRAPPC2, TRS20; trafficking protein particle complex subunit 2
    K20302 TRAPPC3, BET3; trafficking protein particle complex subunit 3
    K20303 TRAPPC4, TRS23; trafficking protein particle complex subunit 4
    K20280 TRAPPC5, TRS31; trafficking protein particle complex subunit 5
    K20304 TRAPPC6, TRS33; trafficking protein particle complex subunit 6
  p24 family proteins
    K20346 TMED4_9_11; p24 family protein alpha
    K20347 TMED2, EMP24; p24 family protein beta-1
    K20348 TMED1; p24 family protein gamma-1
    K14825 TMED5, ERP2, ERP4; p24 family protein gamma-2
    K20349 TMED7; p24 family protein gamma-3
    K20350 TMED3; p24 family protein gamma-4
    K20351 TMED6; p24 family protein gamma-5
    K20352 TMED10, ERV25; p24 family protein delta-1
  PDI family proteins
    K09580 PDIA1, P4HB; protein disulfide-isomerase A1 [EC:5.3.4.1]
    K09581 PDIA2; protein disulfide-isomerase A2 [EC:5.3.4.1]
    K08056 PDIA3, GRP58; protein disulfide-isomerase A3 [EC:5.3.4.1]
    K09582 PDIA4, ERP72; protein disulfide-isomerase A4 [EC:5.3.4.1]
    K09583 PDIA5; protein disulfide-isomerase A5 [EC:5.3.4.1]
    K09584 PDIA6, TXNDC7; protein disulfide-isomerase A6 [EC:5.3.4.1]
    K20354 PDILT; protein disulfide-isomerase-like protein of the testis
    K20355 ERP27; endoplasmic reticulum protein 27
    K09586 ERP29; endoplasmic reticulum protein 29
    K17264 ERP44, TXNDC4; endoplasmic reticulum resident protein 44
    K13984 TXNDC5, ERP46; thioredoxin domain-containing protein 5 [EC:5.3.4.1]
    K05360 TXNDC12; protein-disulfide reductase (glutathione) [EC:1.8.4.2]
    K26746 TMX1_4; thioredoxin-related transmembrane protein 1/4
    K09585 TMX3, TXNDC10; protein disulfide-isomerase [EC:5.3.4.1]
    K20356 AGR2; anterior gradient protein 2
    K20357 AGR3; anterior gradient protein 3
    K09530 DNAJC10; DnaJ homolog subfamily C member 10 [EC:1.8.4.-]
  Rab GTPases
    K07874 RAB1A; Ras-related protein Rab-1A
    K07875 RAB1B; Ras-related protein Rab-1B
    K07877 RAB2A; Ras-related protein Rab-2A
    K07878 RAB2B; Ras-related protein Rab-2B
  Rab associated proteins
    K04351 RAPGEF4, EPAC2; Rap guanine nucleotide exchange factor 4
    K20358 GOLGA2; Golgin subfamily A member 2
    K20359 RABAC1, PRAF1; PRA1 family protein 1
    K13504 VAMP2; vesicle-associated membrane protein 2
    K18341 TBC1D1; TBC1 domain family member 1
    K17902 TBC1D4, AS160; TBC1 domain family member 4
    K20372 TBC1D20, GYP8; TBC1 domain family member 20
    K20360 TBC1D22, GYP1; TBC1 domain family member 2
    K23368 TRIP11; thyroid receptor-interacting protein 11
    K20362 YIF1; protein transport protein YIF1
    K22939 IER3IP1, YOS1; immediate early response 3-interacting protein 1
    K23291 RUSC2; iporin
    K27568 BLZF1; Golgin-45
    K28834 PITPNC1; phosphatidylinositol transfer class IIB subfamily
    K20361 USO1; intracellular protein transport protein USO1
  ER-Golgi intermediate compartment (ERGIC) proteins
    K10080 LMAN1, ERGIC53; lectin, mannose-binding 1
    K20364 MCFD2; multiple coagulation factor deficiency protein 2
    K10082 LMAN2, VIP36; lectin, mannose-binding 2
    K01230 MAN1A_C, MNS1_2; mannosyl-oligosaccharide alpha-1,2-mannosidase [EC:3.2.1.113]
    K23741 MAN1B, MNS3; endoplasmic reticulum Man9GlcNAc2 1,2-alpha-mannosidase [EC:3.2.1.209]
    K20365 ERGIC1; endoplasmic reticulum-Golgi intermediate compartment protein 1
    K20366 ERGIC2, ERV41; endoplasmic reticulum-Golgi intermediate compartment protein 2
    K20367 ERGIC3, ERV46; endoplasmic reticulum-Golgi intermediate compartment protein 3
    K20368 CNIH, ERV14; protein cornichon
    K20369 ERV29, SURF4; ER-derived vesicles protein
    K09490 HSPA5, BIP; endoplasmic reticulum chaperone BiP [EC:5.6.1.10]
    K09501 SERPINH1, HSP47; serpin peptidase inhibitor, clade H, member 1
    K05717 FN1; fibronectin 1
    K11140 ANPEP, CD13; aminopeptidase N [EC:3.4.11.2]
    K20371 NUCB; nucleobindin
    K29081 RER1; Rer1 family protein
Retrieval pathways
  Coat protein complex I (COP-I)
    K05236 COPA, RET1; coatomer subunit alpha
    K17301 COPB1, SEC26; coatomer subunit beta
    K17302 COPB2, SEC27; coatomer subunit beta'
    K17267 COPG; coatomer subunit gamma
    K20471 COPD, ARCN1, RET2; coatomer subunit delta
    K17268 COPE; coatomer subunit epsilon
    K20472 COPZ, RET3; coatomer subunit zeta
  NRZ (DSL1) complex
    K20473 NBAS; neuroblastoma-amplified sequence
    K20474 RINT1, TIP20; RAD50-interacting protein 1
    K11578 ZW10, DSL1; protein transport protein DSL1/ZW10
    K20475 SEC39, DSL3; protein transport protein SEC39
  Golgi to ER traffic proteins (GET)
    K22384 GET1, WRB; tail-anchored protein insertion receptor
    K22386 GET2; GET complex subunit GET2
    K01551 arsA, ASNA1, GET3; arsenite/tail-anchored protein-transporting ATPase [EC:7.3.2.7 7.3.-.-]
    K23387 GET4; Golgi to ER traffic protein 4
    K23388 UBL4; ubiquitin-like protein 4
  Rab GTPases
    K07893 RAB6; Ras-related protein Rab-6 [EC:3.6.5.2]
    K07919 RAB33A; Ras-related protein Rab-33A
    K07920 RAB33B; Ras-related protein Rab-33B
  Rab associated proteins
    K20476 RIC1; RAB6A-GEF complex partner protein 1
    K20477 RGP1; RAB6A-GEF complex partner protein 2
    K20478 GOLGB1; Golgin subfamily B member 1
    K10949 KDELR; ER lumen protein retaining receptor
    K12481 RBSN, ZFYVE20; rabenosyn-5
    K20360 TBC1D22, GYP1; TBC1 domain family member 2
    K23368 TRIP11; thyroid receptor-interacting protein 11
    K28872 GOLGA5; Golgin subfamily A member 5
Others
  Oxysterol-binding proteins
    K20456 OSBP; oxysterol-binding protein 1
